FMNL3: pathway-derived functional interactions
Reactome functional interaction network. Organism: Homo sapiens.

FMNL3 is functionally linked, without direction, to [same complex, shared input] ACTB, ACTG1, CDC42, RHOC, RHOJ.